# hsa-miR-4288

Organism: Mus musculus
Source: miRTarBase
Content: experimentally tested microRNA to target interactions; genes are those of the organism named

Weak evidence from HITS-CLIP聽, PMID 24038734 (2):
- Ets1 (Ets proto-oncogene 1, transcription factor)
- Hrk (harakiri, BCL2 interacting protein (contains only BH3 domain))
